cAMP deaminase
Rhea reaction RHEA:22908

Enzyme classification: EC 3.5.4.46, cAMP deaminase
Equation: 3',5'-cyclic AMP + H2O + H(+) = 3',5'-cyclic IMP + NH4(+)
Left side:
- 3',5'-cyclic AMP [3',5'-cyclic AMP(1−)]: CHEBI:58165; formula C10H11N5O6P, charge -1; SMILES Nc1ncnc2c1ncn2[C@@H]1O[C@@H]2COP(=O)([O-])O[C@H]2[C@H]1O
- H2O [water]: CHEBI:15377; formula H2O, charge 0; SMILES O
- H(+) [hydron]: CHEBI:15378; formula H, charge 1; SMILES [H+]
Right side:
- 3',5'-cyclic IMP [3',5'-cyclic IMP(1−)]: CHEBI:134197; formula C10H10N4O7P, charge -1; SMILES O=c1[nH]cnc2c1ncn2[C@@H]1O[C@@H]2COP(=O)([O-])O[C@H]2[C@H]1O
- NH4(+) [ammonium]: CHEBI:28938; formula H4N, charge 1; SMILES [NH4+]
Reaction SMILES (left to right): NC1=C2N=CN([C@@H]3O[C@@H]4COP(=O)([O-])O[C@H]4[C@H]3O)C2=NC=N1.[H]O[H].[H+]>>O=C1NC=NC2=C1N=CN2[C@@H]1O[C@@H]2COP(=O)([O-])O[C@H]2[C@H]1O.[H][N+]([H])([H])[H]
Status: approved, chemically balanced.
Gene Ontology function: GO:0090612 cAMP deaminase activity
Cross-references: MetaCyc RXN-18398; KEGG R11619

Enzymes curated in Swiss-Prot (1 proteins, 1 organisms):
- Leptospira interrogans serogroup Icterohaemorrhagiae serovar copenhageni (strain Fiocruz L1-130): add, Cyclic adenylate deaminase (Q72V44; physiological direction left-to-right; experimental; PMID:24074367)

Literature: PMID:24074367
